Relations of Homo sapiens FMO4 in HumanCyc, through Pathway Commons
The pairs below are inferred automatically from reactions and complexes. Any citations are for those, not for the pair itself.

FMO4 controls consumption of N,N-dimethylaniline.
FMO4 controls production of N,N-dimethylaniline N-oxide.